Organism: Homo sapiens
Source: CORUM
Cell line: HeLa cells
Purification: coimmunoprecipitation
Reference: PMID 16314316

Subunits (4):
- NHLH2 (nescient helix-loop-helix 2): Helix-loop-helix protein 2
- BEX2 (brain expressed X-linked 2): Protein BEX2
- LMO2 (LIM domain only 2): Rhombotin-2
- LDB1 (LIM domain binding 1): LIM domain-binding protein 1

Complex: E-box sequence-binding complex
This complex may help to understand the molecular mechanisms by which hBex2 plays a role in transcriptional regulation in the brain during neurodevelopment.
Synonyms: Bex2 protein complex
Functions: nucleus; regulation of DNA-templated transcription; neurogenesis; generation of neurons; regulation of RNA biosynthetic process
